Ammonium chloride (cpd19118) in ModelSEED biochemistry

formula H4ClN, charge 0; SMILES [Cl-].[NH4+]; InChIKey NLXLAEXVIDQMFP-UHFFFAOYSA-N

Synonyms: NH4Cl

KEGG C12538; MetaCyc NH4CL

Formed in:
- Ammonium chloride [inside] <=> Ammonium chloride [outside] (rxn39234)